Heatmap of differential metabolic pathways for PAHs carried by PM2
Metabolome-wide associations with short-term exposure to PM2.5-bound polycyclic aromatic hydrocarbons: a study in older adults. Haoneng Hu, et al. Front Public Health. 2025;13(NA). PMC12328383, F4

Heatmap of differential metabolic pathways for PAHs carried by PM2.5. (a) Metabolites involved in pathways of cholesterol biosynthesis, cholesterol hormone biosynthesis, and primary bile acid synthesis. (b) Metabolites involved in pathways of pyrimidine metabolism, citrate cycle, and unsaturated fatty acid biosynthesis
